L-methionine biosynthesis via de novo pathway in Burkholderia ambifaria (strain MC40-6)

Class: Amino-acid biosynthesis

Sub-pathway: L-methionine from L-homocysteine (MetE route)
Step 1 of 1: 5-methyltetrahydropteroyltriglutamate--homocysteine methyltransferase, gene metE (BamMC406_5175), UniProt B1Z0R8, EC 2.1.1.14
  5-methyltetrahydropteroyltri-L-glutamate + L-homocysteine = tetrahydropteroyltri-L-glutamate + L-methionine [RHEA:21196]
  Cofactors: Zn(2+)
  Evidence for the pathway: by sequence model

Sub-pathway: O-succinyl-L-homoserine from L-homoserine
Step 1 of 1: Homoserine O-succinyltransferase, gene metXS (BamMC406_3037), UniProt B1YPU9, EC 2.3.1.46
  L-homoserine + succinyl-CoA = O-succinyl-L-homoserine + CoA [RHEA:22008]
  Location: Cytoplasm
  Evidence for the pathway: by sequence model
